EC 2.3.1.74: naringenin-chalcone synthase (BRENDA) (part 2 of 6)
Reaction: 3 malonyl-CoA + 4-Coumaroyl-CoA = 4 CoA + naringenin chalcone + 3 CO2

Substrates and products:
- 4-coumaroyl-CoA and feruloyl-CoA are the only cinnamoyl-CoA derivatives accepted as starter substrates. RinPKS1 does not accept isobutyryl-CoA, isovaleryl-CoA or acetyl-CoA as substrates; Rubus idaeus [Guo 2017]
- both chalcone isomerase and chalcone isomerase-lile protein physically interact with the enzyme in a non-competitive manner; Panicum virgatum [Lewis 2024]
- enzyme accepts both aromatic and aliphatic CoA esters as starter substrate; Scutellaria baicalensis [Morita 2000]
- neither isoform GASCL1 nor isoform GASCL2 accept 4-coumaroyl-CoA or benzoyl-CoA as substrates; Gerbera hybrid cultivar [Kontturi 2017]
- no activity with 4-coumaroyl-CoA; Boesenbergia rotunda [Sanmugavelan 2018]
- the enzyme does not accept isobutyryl-CoA, isovaleryl-CoA or acetyl-CoA as substrates; Rubus idaeus [Guo 2017]
- under the assay conditions, the enzyme exclusively catalyzes the production of naringenin chalcone and CTAL3 from 3 malonyl-CoA and 4-coumaroyl-CoA. In the presence of at least 1 mM CoA, the enzyme almost exclusively produces CTAL; Glycine max [Waki 2024]
- (2RS)-methylmalonyl-CoA + n-hexanoyl-CoA -> triketide lactone + 6-ethyl-4-hydroxy-3,5-dimethyl-2-pyrone; Rheum australe [Pandith 2019]
- 2 malonyl-CoA + 2 stearoyl-CoA -> 6-heptadecyl-4-hydroxy-2H-pyran-2-one + 4-hydroxy-6-(2-oxononadecyl)-2H-pyran-2-one + 2 CoA + 2 CO2; Gerbera hybrid cultivar [Kontturi 2017]
- 2 malonyl-CoA + acetyl-CoA -> 4-hydroxy-6-methyl-2-pyrone + 3 CoA + 2 CO2; Senna alata [Samappito 2002]
- 2 malonyl-CoA + acetyl-CoA -> 4-hydroxy-6-methyl-2-pyrone + 3 CoA + 2 CO2 (poor substrate; product: i.e. triacetic acid lactone); Petroselinum crispum [Schuz 1983]
- 3 malonyl-CoA + 4-coumaroyl-CoA -> 4 CoA + naringenin chalcone + 3 CO2; Triticum aestivum, Physcomitrium patens, Plagiochasma appendiculatum, Freesia hybrid cultivar [Wu 2008, Rahman 2012, Yu 2015, Sun 2015]
- 3 malonyl-CoA + 4-coumaroyl-CoA -> 4 CoA + naringenin chalcone + 3 CO2 (the enzyme effectively yields naringenin as a dominant product at pH 7.5); Rubus idaeus [Guo 2017]
- 3 malonyl-CoA + 4-coumaroyl-CoA -> 4 CoA + naringenin chalcone + 3 CO2 (the reaction has highest efficiency with isoform CHS1. 4-coumaroyl-CoA is the best substrate for isoform CHS1); Grewia asiatica [Wani 2017]
- 3 malonyl-CoA + 4-coumaroyl-CoA -> 4 CoA + naringenin chalcone + 3 CO2 (when incubated with 4-coumaroyl-CoA and malonyl-CoA as substrates at pH 7.5, the enzyme catalyzes the formation of naringeninchalcone as a major product, along with 4-hydroxybenzalacetone. At pH 9.5, the enzyme effectively yields 4-hydroxybenzalacetone as a dominant product, along with naringenin chalcone); Rubus idaeus [Guo 2017]
- 3 malonyl-CoA + caffeoyl-CoA -> ?; Carthamus tinctorius [Shinozaki 2016]
- 3 malonyl-CoA + cinnamoyl-CoA -> 4 CoA + pinocembrin chalcone + 3 CO2 (preferred substrate); Boesenbergia rotunda [Sanmugavelan 2018]
- 3 malonyl-CoA + feruloyl-CoA -> ?; Carthamus tinctorius [Shinozaki 2016]
- 3 malonyl-CoA + hexanoyl-CoA -> 4 CoA + ? + 3 CO2 (37% of the activity with 4-coumaroyl-CoA); Physcomitrium patens [Rahman 2012]
- 3 malonyl-CoA + sinapoyl-CoA -> ?; Carthamus tinctorius [Shinozaki 2016]
- 4-coumaroyl-CoA + (2RS)-methylmalonyl-CoA -> 1-(4-hydroxyphenyl)pent-1-en-3-one; Rheum australe [Pandith 2019]
- 4-coumaroyl-CoA + 3 malonyl-CoA -> 4-coumaroyltriacetic acid lactone + 4 CoA + 3 CO2 (product: wild-type enzyme shows low 4-coumaroyltriacetic acid lactone-producing activity at pH 7.5, but an appreciable level at pH 10. Substitutions V196M, T197A, and V196M/T197A causes a shift toward neutrality of the optimum pH for 4-coumaroyltriacetic acid lactone-producing activity. Enhancement of the tetraketide producing activity upon V196M and V196M/T197A substitutions is most markedly observed when 4-coumaroyl-CoA is used as the starter substrate, and only slightly with benzoyl-, caffeoyl- and hexanoyl-CoA); Antirrhinum majus [Hatayama 2010]
- 4-coumaroyl-CoA + 3 malonyl-CoA -> naringenin chalcone + 4 CoA + 3 CO2; Scutellaria baicalensis, Hypericum androsaemum, Humulus lupulus, Physcomitrium patens, Glycine max, Rubus idaeus [Morita 2000, Liu 2003, Abe 2004, Novak 2006, Abe 2006, Jiang 2006, Lozovaya 2007, Zheng 2008]
- 4-coumaroyl-CoA + 3 malonyl-CoA -> naringenin chalcone + 4 CoA + 3 CO2 (RiPKS5 synthesizes naringenin chalcone exclusively); Rubus idaeus [Zheng 2008]
- 5-hydroxyferulyl-CoA + malonyl-CoA -> ? + CoA + CO2; Rubus idaeus [Zheng 2008]
- benzoyl-CoA + malonyl-CoA -> ? (22% activity compared to 4-coumaroyl-CoA); Rubus idaeus [Guo 2017]
- benzoyl-CoA + methylmalonyl-CoA -> 4-hydroxy-3,5-dimethyl-6-phenyl-pyran-2-one + 4-hydroxy-3,5-dimethyl-6-(1-methyl-2-oxo-2-phenyl-ethyl)-pyran-2-one + CoA + CO2; Scutellaria baicalensis [Abe 2003]
- caffeoyl-CoA + 3 malonyl-CoA -> eriodictyol + 4 CoA + 3 CO2; Secale cereale, Glycine max, Daucus carota, Tulipa hybrid cultivar, Cosmos sulphureus, Silene sp., Rubus idaeus [Peters 1988, Welle 1987, Hinderer 1985, Sutfeld 1980, Sutfeld 1981, Sutfeld 1978, Martin 1993, Zheng 2008]
- caffeoyl-CoA + 3 malonyl-CoA -> eriodictyol + 4 CoA + 3 CO2 (80% enzyme activity); Fagopyrum esculentum [Hrazdina 1986]
- caffeoyl-CoA + 3 malonyl-CoA -> eriodictyol + 4 CoA + 3 CO2 (less efficient than 4-coumaroyl-CoA); Verbena sp. [Martin 1993]
- caffeoyl-CoA + 3 malonyl-CoA -> eriodictyol + 4 CoA + 3 CO2 (wild type enzyme uses cinnamoyl-CoA and 4-coumaroyl-CoA at comparable rates whereas feruloyl-CoA is a poor substrate, HvCHS2 converts feruloyl-CoA and caffeoyl-CoA at the highest rate whereas cinnamoyl-CoA is a poor substrate); Hordeum vulgare [Christensen 1998]
- caffeoyl-CoA + malonyl-CoA -> ? (43% activity compared to 4-coumaroyl-CoA); Rubus idaeus [Guo 2017]
- cinnamoyl diketide-NAC + (2RS)-methylmalonyl-CoA -> methylated triketide styrylpyrone + ?; Rheum australe [Pandith 2019]
- cinnamoyl-CoA + malonyl-CoA -> 5,7-dihydroxyflavanone + CoA + CO2; Sinapis alba, Senna alata, Rubus idaeus [Martin 1993, Samappito 2002, Zheng 2008]
- cinnamoyl-CoA + malonyl-CoA -> 5,7-dihydroxyflavanone + CoA + CO2 (15% of the reaction rate with 4-coumaroyl-CoA; product: i.e. pinocembrin); Glycine max [Welle 1987]
- cinnamoyl-CoA + malonyl-CoA -> 5,7-dihydroxyflavanone + CoA + CO2 (87.5% of the activity with 4-coumaroyl-CoA + malonyl-CoA); Hypericum androsaemum [Liu 2003]
- cinnamoyl-CoA + malonyl-CoA -> 5,7-dihydroxyflavanone + CoA + CO2 (product: i.e. pinocembrin); Pinus sylvestris [Martin 1993]
- cinnamoyl-CoA + malonyl-CoA -> 5,7-dihydroxyflavanone + CoA + CO2 (wild type enzyme uses cinnamoyl-CoA and 4-coumaroyl-CoA at comparable rates whereas feruloyl-CoA is a poor substrate, HvCHS2 converts feruloyl-CoA and caffeoyl-CoA at the highest rate whereas cinnamoyl-CoA is a poor substrate); Hordeum vulgare [Christensen 1998]
- cinnamoyl-CoA + malonyl-CoA -> ? (81% activity compared to 4-coumaroyl-CoA); Rubus idaeus [Guo 2017]
- decanoyl-CoA + malonyl-CoA -> 1-(2,4,6-trihydroxyphenyl)-decan-1-one + CoA + CO2; Scutellaria baicalensis [Abe 2004]
- feruloyl-CoA + malonyl-CoA -> ? (52% activity compared to 4-coumaroyl-CoA); Rubus idaeus [Guo 2017]
- ferulyl-CoA + malonyl-CoA -> homoeriodictyol + CoA + CO2; Tulipa hybrid cultivar, Cosmos sulphureus, Rubus idaeus [Sutfeld 1980, Sutfeld 1981, Sutfeld 1978, Zheng 2008]
- ferulyl-CoA + malonyl-CoA -> homoeriodictyol + CoA + CO2 (80% enzyme activity); Fagopyrum esculentum [Hrazdina 1986]
- ferulyl-CoA + malonyl-CoA -> homoeriodictyol + CoA + CO2 (product: formation of by-products); Xanthisma gracile [Saleh 1978]
- ferulyl-CoA + malonyl-CoA -> homoeriodictyol + CoA + CO2 (reaction gives one major and 3 minor reaction products, none of those is identical with homoeriodictyol); Glycine max [Welle 1987]
- ferulyl-CoA + malonyl-CoA -> homoeriodictyol + CoA + CO2 (wild type enzyme uses cinnamoyl-CoA and 4-coumaroyl-CoA at comparable rates whereas feruloyl-CoA is a poor substrate, HvCHS2 converts feruloyl-CoA and caffeoyl-CoA at the highest rate whereas cinnamoyl-CoA is a poor substrate); Hordeum vulgare [Christensen 1998]
- hexanoyl-CoA + malonyl-CoA -> phlorocaprophenone + CoA + CO2; Scutellaria baicalensis [Abe 2004]
- hexanoyl-CoA + methylmalonyl-CoA -> 4-hydroxy-3,5-dimethyl-6-pentyl-pyran-2-one + CoA + CO2; Scutellaria baicalensis [Abe 2003]
- isobutyryl-CoA + malonyl-CoA -> ?; Humulus lupulus [Novak 2006]
- isovaleryl-CoA + malonyl-CoA -> ?; Humulus lupulus [Novak 2006]
- malonyl CoA + 4-coumaroyl-CoA + NADH -> 6'-deoxychalcone + CoA + CO2 + NAD+; Glycyrrhiza echinata, Petroselinum crispum, Pueraria montana var. lobata [Ayabe 1988, Schuz 1983, Suh 2000]
- malonyl CoA + 4-coumaroyl-CoA + NADH -> 6'-deoxychalcone + CoA + CO2 + NAD+ (product: the formation of this product requires an additional reductase); Glycine max, Sinapis alba [Welle 1988, Tropf 1995]
- malonyl-CoA + 3-coumaroyl-CoA -> ? + CO2 + CoA (34.4% of the activity with 4-coumaroyl-CoA + malonyl-CoA); Hypericum androsaemum [Liu 2003]
- malonyl-CoA + 3-hydroxybenzoyl-CoA -> ? + CO2 + CoA (21.8% of the activity with 4-coumaroyl-CoA + malonyl-CoA); Hypericum androsaemum [Liu 2003]
- malonyl-CoA + 4-coumaroyl-CoA + NADPH -> 5'-deoxyflavanone + CoA + CO2 + NADP+; Glycyrrhiza echinata [Ayabe 1988]
- malonyl-CoA + 4-coumaroyl-CoA + NADPH -> 5'-deoxyflavanone + CoA + CO2 + NADP+ (product: the formation of this product requires an additional reductase); Glycine max [Welle 1988]
- malonyl-CoA + 4-coumaroyl-CoA -> naringenin chalcone + CoA + CO2; Glycine max, Arabidopsis thaliana, Sinapis alba, Secale cereale, Spinacia oleracea, Fagopyrum esculentum, Daucus carota, Phaseolus vulgaris, Tulipa hybrid cultivar, Cosmos sulphureus, Xanthisma gracile, Stellaria longipes, Petroselinum crispum, Silene sp., Verbena sp. [Welle 1988, Schröder 1990, Peters 1988, Beerhues 1988, Welle 1987, Hrazdina 1986, Hinderer 1985, Whitehead 1983, Sutfeld 1980, Sutfeld 1981, Saleh 1978, Sutfeld 1978, Alokam 2002, Martin 1993]
- malonyl-CoA + 4-coumaroyl-CoA -> naringenin chalcone + CoA + CO2 (no formation of naringenin); Gerbera hybrid cultivar [Helariutta 1996]
- malonyl-CoA + 4-coumaroyl-CoA -> naringenin chalcone + CoA + CO2 (product: PKS1 produces mainly naringenin chalcone as product with small amounts of 4-coumaroyltriacetic acid lactone as byproduct, PKS3 produces mainly 4-coumaroyltriacetic acid lactone and only small amounts of naringenin chalcone); Rubus idaeus [Zheng 2001]
- malonyl-CoA + 4-coumaroyl-CoA -> naringenin chalcone + CoA + CO2 (product: byproduct 2.7-4.2% reservatrol); Pueraria montana var. lobata [Yamaguchi 1999]
- malonyl-CoA + 4-coumaroyl-CoA -> naringenin chalcone + CoA + CO2 (product: chalcone is the initial product that spontaneously transforms to naringenin); Daucus carota [Ozeki 1985]
- malonyl-CoA + 4-coumaroyl-CoA -> naringenin chalcone + CoA + CO2 (product: due to the presence of isomerase the immediate product naringenin chalcone is not detectable, instead 4,2',4',6'-tetrahydroxychalcone is found); Petroselinum crispum, Juglans sp. [Heller 1980, Claudot 1992]
- malonyl-CoA + 4-coumaroyl-CoA -> naringenin chalcone + CoA + CO2 (product: due to the presence of isomerase the immediate product naringenin chalcone is not detectable, instead 4,2',4',6'-tetrahydroxychalcone is found, the latter cyclizes spontaneously to naringenin); Sinapis alba, Avena sativa [Lanz 1991, Knogge 1986]
- malonyl-CoA + 4-coumaroyl-CoA -> naringenin chalcone + CoA + CO2 (product: in the presence of NADH liquiritigenin i.e. 5-deoxyflavanone is formed as a byproduct); Glycyrrhiza echinata [Ayabe 1988]
- malonyl-CoA + 4-coumaroyl-CoA -> naringenin chalcone + CoA + CO2 (wild type enzyme uses cinnamoyl-CoA and 4-coumaroyl-CoA at comparable rates whereas feruloyl-CoA is a poor substrate, HvCHS2 converts feruloyl-CoA and caffeoyl-CoA at the highest rate whereas cinnamoyl-CoA is a poor substrate); Hordeum vulgare [Christensen 1998]
- malonyl-CoA + 4-fluorocinnamoyl-CoA -> fluorinated chalcone + alpha-pyrone + 2 CoA; Rheum australe [Pandith 2019]
- malonyl-CoA + acetyl-CoA -> 4-hydroxy-6-methyl-2-pyrone + CoA + CO2 (the reaction is catalyzed by isoform ASCL2 only); Gerbera hybrid cultivar [Kontturi 2017]
- malonyl-CoA + acetyl-CoA -> ? (isoform CHS1 exhibits 21.15% activity compared to 4-coumaryl-CoA); Rheum australe [Pandith 2019]
- malonyl-CoA + acetyl-CoA -> ? (isoform CHS2 exhibits 138.11% activity compared to 4-coumaryl-CoA); Rheum australe [Pandith 2019]
- malonyl-CoA + acetyl-CoA -> ? (the reaction has highest efficiency with isoform CHS2); Grewia asiatica [Wani 2017]
- malonyl-CoA + benzoyl-CoA -> bis-noryangonin + 4-coumaroyl triacetic acid lactone + CoA + CO2; Rheum australe [Pandith 2019]
- malonyl-CoA + benzoyl-CoA -> phlorobenzophenone + CO2 + CoA; Gerbera hybrid cultivar, Senna alata [Helariutta 1996, Samappito 2002]
- malonyl-CoA + benzoyl-CoA -> phlorobenzophenone + CO2 + CoA (22.3% of the activity with 4-coumaroyl-CoA + malonyl-CoA); Hypericum androsaemum [Liu 2003]
- malonyl-CoA + benzoyl-CoA -> phlorobenzophenone + CO2 + CoA (poor substrate at pH 8, most efficient substrate at pH 6.5); Petroselinum crispum [Schuz 1983]
- malonyl-CoA + benzoyl-CoA -> phlorobenzophenone + CO2 + CoA (product: i.e. 2,4,6-trihydroxybenzophenone along with byproducts); Scutellaria baicalensis [Morita 2000]
- malonyl-CoA + butyryl-CoA -> ? (isoform CHS1 exhibits 18.85% activity compared to 4-coumaryl-CoA); Rheum australe [Pandith 2019]
- malonyl-CoA + butyryl-CoA -> ? (isoform CHS2 exhibits 45.38% activity compared to 4-coumaryl-CoA); Rheum australe [Pandith 2019]
- malonyl-CoA + butyryl-CoA -> ? (the reaction has highest efficiency with isoform CHS2); Grewia asiatica [Wani 2017]
- malonyl-CoA + butyryl-CoA -> phlorobutyrophenone + CO2 + CoA; Petroselinum crispum [Schuz 1983]
- malonyl-CoA + caffeoyl-CoA -> ?; Carthamus tinctorius [Shinozaki 2016]
- malonyl-CoA + cinnamoyl-CoA -> ? (62% of the activity with 4-coumaroyl-CoA); Physcomitrium patens [Jiang 2006]
- malonyl-CoA + dihydro-p-coumaroyl-CoA -> ? (50% of the activity with 4-coumaroyl-CoA); Physcomitrium patens [Jiang 2006]
- malonyl-CoA + dihydrocinnamoyl-CoA -> ? (23% of the activity with 4-coumaroyl-CoA); Physcomitrium patens [Jiang 2006]
- malonyl-CoA + feruloyl-CoA -> ?; Carthamus tinctorius [Shinozaki 2016]
- malonyl-CoA + hexanoyl-CoA -> 4-hydroxy-6-pentyl-2H-pyran-2-one + CoA + CO2; Gerbera hybrid cultivar [Kontturi 2017]
- malonyl-CoA + hexanoyl-CoA -> ? (37% of the activity with 4-coumaroyl-CoA); Physcomitrium patens [Jiang 2006]
- malonyl-CoA + hexanoyl-CoA -> ? (isoform CHS1 exhibits 3.09% activity compared to 4-coumaryl-CoA); Rheum australe [Pandith 2019]
- malonyl-CoA + hexanoyl-CoA -> ? (isoform CHS2 exhibits 2.36% activity compared to 4-coumaryl-CoA); Rheum australe [Pandith 2019]
- malonyl-CoA + hexanoyl-CoA -> ? (the reaction has highest efficiency with isoform CHS2. Hexanoyl-CoA is the best substrate for isoform CHS2); Grewia asiatica [Wani 2017]
- malonyl-CoA + hexanoyl-CoA -> phlorocaprophenone + CO2 + CoA; Petroselinum crispum, Senna alata [Schuz 1983, Samappito 2002]
- malonyl-CoA + isovaleryl-CoA -> ?; Senna alata [Samappito 2002]
- malonyl-CoA + isovaleryl-CoA -> ? (15% of the activity with 4-coumaroyl-CoA); Physcomitrium patens [Jiang 2006]
- malonyl-CoA + n-butyryl-CoA -> 1-(2,4,6-trihydroxyphenyl)-butan-1-one + CoA + CO2; Senna alata [Samappito 2002]
- malonyl-CoA + n-butyryl-CoA -> ? (43% of the activitry with 4-coumaroyl-CoA); Physcomitrium patens [Jiang 2006]
- malonyl-CoA + octanoyl-CoA -> 1-(2,4,6-trihydroxyphenyl)-octan-1-one + CoA + CO2 (poor substrate); Petroselinum crispum [Schuz 1983]
- malonyl-CoA + octanoyl-CoA -> 6-heptyl-4-hydroxy-2H-pyran-2-one + CoA + CO2; Gerbera hybrid cultivar [Kontturi 2017]
- malonyl-CoA + octanoyl-CoA -> ? (isoform CHS1 exhibits 22.04% activity compared to 4-coumaryl-CoA); Rheum australe [Pandith 2019]
- malonyl-CoA + octanoyl-CoA -> ? (isoform CHS2 exhibits 72.39% activity compared to 4-coumaryl-CoA); Rheum australe [Pandith 2019]
- malonyl-CoA + octanoyl-CoA -> ? (the reaction has highest efficiency with isoform CHS2); Grewia asiatica [Wani 2017]
- malonyl-CoA + phenylacetyl-CoA -> phlorobenzylketone + CoA + Co2 (product: i.e. 2,4,6-trihydroxyphenylbenzylketone); Scutellaria baicalensis [Morita 2000]
- malonyl-CoA + sinapoyl-CoA -> ?; Carthamus tinctorius [Shinozaki 2016]
- methylmalonyl-CoA + benzoyl-CoA -> triketide alpha-pyrone + tetraketide alpha-pyrone; Rheum australe [Pandith 2019]
- n-hexanoyl-CoA + butyryl-CoA -> phlorobutyrophenone + phlorocaprophenone; Rheum australe [Pandith 2019]
- octanoyl-CoA + malonyl-CoA -> 1-(2,4,6-trihydroxyphenyl)-octan-1-one + CoA + CO2; Scutellaria baicalensis [Abe 2004]
- sinapyl-CoA + malonyl-CoA -> ? + CoA + CO2; Rubus idaeus [Zheng 2008]

Metals and ions:
- CaCl2 (1 mM, 15% increase of activity); Juglans sp. [Claudot 1992]

Activators (+):
- type IV chalcone isomerase-like protein (CHIL) binds to the enzyme to serve as a rectifier - rather than an activator - of promiscuous enzyme; it enhances enzyme-catalyzed THC production and diminishes CTAL formation without enhancing total polyketide production, thereby facilitating the efficient influx of substrates from the general phenylpropanoid pathway to the flavonoid pathway; Glycine max, Antirrhinum majus [Waki 2020]
- 2-mercaptoethanol (2fold increase at 20 mM); Phaseolus vulgaris [Whitehead 1983]
- 2-mercaptoethanol (activation); Juglans sp., Tulipa hybrid cultivar [Claudot 1992, Sutfeld 1978]
- 2-mercaptoethanol (also leads to increased formation of by-products); Daucus carota [Hinderer 1985]
- bovine serum albumin; Daucus carota [Hinderer 1985]
- bovine serum albumin (activation); Xanthisma gracile [Saleh 1978]
- chlorogenic acid (increases eriodictyol formation by 20%); Daucus carota [Hinderer 1985]
- cysteine (dependent on); Juglans sp. [Claudot 1992]
- dithiothreitol (4fold increase at 20 mM); Phaseolus vulgaris [Whitehead 1983]
- Dowex (77% increase of activity); Juglans sp. [Claudot 1992]
- EDTA (50 mM, 9% increase of activity); Juglans sp. [Claudot 1992]
- N2 (79% increase of activity); Juglans sp. [Claudot 1992]
- Polyethyleneglycol (activity strongly dependent on 1.5%); Juglans sp. [Claudot 1992]
- Polyvinylpyrrolidone (10% w/v essential); Juglans sp. [Claudot 1992]
- sucrose (25% increase of activity); Juglans sp. [Claudot 1992]

Inhibitors (-):
- 1-methylcyclopropene; Pyrus communis [MacLean 2007]
- 2'-hydroxygenistein; Phaseolus vulgaris [Whitehead 1983]
- 2-mercaptoethanol (100 mM); Gerbera hybrid cultivar [Helariutta 1996]
- 2-mercaptoethanol (above 5 mM); Tulipa hybrid cultivar [Sutfeld 1978]
- 3'-Nucleotidase (i.e. EC 3.1.3.6 hydrolyzes the phosphate group in the 3'-position of adenosine, a part of the CoA thioester substrates); Daucus carota [Hinderer 1986]
- 4-coumaroyl-CoA (above 0.01 mM); Daucus carota [Hinderer 1985]
- 4-coumaroyl-CoA (substrate inhibition above 0.03 mM); Juglans sp. [Claudot 1992]
- apigenin; Secale cereale [Martin 1993]
- apigenin (50% inhibition at 0.009 mM); Secale cereale [Peters 1988]
- apigenin (competitive with respect to 4-coumaroyl-CoA and non competitive with respect to malonyl-CoA); Avena sativa [Knogge 1986]
- Ca2+ (10-20% decrease at 1 mM); Tulipa hybrid cultivar [Sutfeld 1978]
- cerulenin; Daucus carota, Phaseolus vulgaris [Hinderer 1985, Whitehead 1983]
- cerulenin (50% inhibition at 0.001 mg per assay); Sinapis alba [Lanz 1991]
- CoA; Secale cereale [Martin 1993]
- CoA (50% inhibition at 0.01 mM); Petroselinum crispum [Martin 1993]
- CoA (50% inhibition at 0.036 mM); Secale cereale [Peters 1988]
- CoA (in the presence of at least 1 mM CoA, the enzyme almost exclusively produces CTAL and amost no THC); Glycine max [Waki 2024]
- CoA (total inhibition at 0.25 mM); Tulipa hybrid cultivar [Sutfeld 1978]
- Cu2+ (50% decrease above 1 mM); Tulipa hybrid cultivar [Sutfeld 1978]
- Dalbergioidin; Phaseolus vulgaris [Whitehead 1983]
- diethyl diphosphate (inhibition of wild-type enzyme is pH independent, inhibition of C164S mutant increases with increasing pH between pH 6.2 to pH 7.4); Pueraria montana var. lobata [Suh 2000]
- dithiothreitol (60% inhibition); Tulipa hybrid cultivar [Sutfeld 1978]
- eriodictyol; Daucus carota, Xanthisma gracile [Hinderer 1985, Saleh 1978]
- eriodictyol (50% inhibition at 0.045 mM); Secale cereale [Peters 1988]
- eriodictyol chalcone; Daucus carota [Hinderer 1985]
- ethylene glycol; Xanthisma gracile [Saleh 1978]
- glycerol; Xanthisma gracile [Saleh 1978]
- iodoacetamide; Medicago sativa [Jez 2000]
- iodoacetamide (due to labeling of C164); Pueraria montana var. lobata [Suh 2000]
- iodoacetic acid; Medicago sativa [Jez 2000]
- isoliquiritigenin; Phaseolus vulgaris [Whitehead 1983]
- isovitexin 2''-O-arabinoside (50% inhibition at 0.062 mM); Secale cereale [Peters 1988]
- Kievitone; Phaseolus vulgaris [Martin 1993]
- Kievitone (50% inhibition at 0.001 mM); Phaseolus vulgaris [Whitehead 1983]
- luteolin; Secale cereale [Martin 1993]
- luteolin (50% inhibition at 0.013 mM); Secale cereale [Peters 1988]
- malonyl-3'-dephospho-CoA (50% inhibition at 0.003 mM); Daucus carota [Hinderer 1986]
- malonyl-CoA; Juglans sp. [Claudot 1992]
- malonyl-CoA (substrate inhibition above 0.05 mM); Daucus carota [Hinderer 1985]
- Mg2+ (10-20% decrease at 1 mM); Tulipa hybrid cultivar [Sutfeld 1978]
- naringenin; Phaseolus vulgaris, Xanthisma gracile [Whitehead 1983, Saleh 1978, Martin 1993]
- naringenin (0.1 mM); Secale cereale [Martin 1993]
- naringenin (50% inhibition at 0.01 mM); Petroselinum crispum [Martin 1993]
- naringenin (50% inhibition at 0.045 mM); Secale cereale [Peters 1988]
- naringenin (50% inhibition of naringenin formation and total inhibition of eriodictyol formation); Daucus carota [Hinderer 1985]
- naringenin (total inhibition at 0.4 mM); Tulipa hybrid cultivar [Sutfeld 1978]
- naringenin chalcone; Daucus carota [Martin 1993]
- naringenin chalcone (0.1 mM); Secale cereale [Martin 1993]
- naringenin chalcone (50% inhibition of naringenin formation and total inhibition of eriodictyol formation); Daucus carota [Hinderer 1985]
- p-chloromercuribenzoate (50% inhibition at 2.5 mM); Tulipa hybrid cultivar [Sutfeld 1978]
- potassium ascorbate; Xanthisma gracile [Saleh 1978]
- Tris; Daucus carota [Ozeki 1985]
- Zn2+ (50% decrease above 1 mM); Tulipa hybrid cultivar [Sutfeld 1978]

References:
[Ayabe 1988] Ayabe, S.; Udagawa, A.; Furuya, T. NAD(P)H-dependent 6-deoxychalcone synthase activity in Glycyrrhiza echinata cells induced by yeast extract (1988), Arch. Biochem. Biophys., 261, 458-462.
[Hinderer 1986] Hinderer, W.; Seitz, H.U. In vitro inhibition of carrot chalcone synthase by 3'-nucleotidase: the role of the 3-phosphate group of malonyl-coenzyme A in flavonoid biosynthesis (1986), Arch. Biochem. Biophys., 246, 217-224.
[Heller 1980] Heller, W.; Hahlbrock, K. Highly purified flavanone synthase from parsley catalyzes the formation of naringenin chalcone (1980), Arch. Biochem. Biophys., 200, 617-619.
[Welle 1988] Welle, R.; Grisebach, H. Isolation of a novel NADPH-dependent reductase which coacts with chalcone synthase in the biosynthesis of 6'-deoxychalcone (1988), FEBS Lett., 236, 221-225.
[Schröder 1990] Schröder, J.; Schröder, G. Stilbene and chalcone synthases: Related enzymes with key functions in plant-specific pathways (1990), Z. Naturforsch. C, 45c, 1-8.
[Claudot 1992] Claudot, A.C.; Drouet, A. Preparation and assay of chalcone synthase from walnut tree tissue (1992), Phytochemistry, 31, 3377-3380.
[Lanz 1991] Lanz, T.; Tropf, S.; Marner, F.J.; Schröder, J.; Schröder, G. The role of cysteines in polyketide synthases. Site-directed mutagenesis of resveratrol and chalcone synthases, two key enzymes in different plant-specific pathways (1991), J. Biol. Chem., 266, 9971-9976.
[Peters 1988] Peters, A.; Schneider-Poetsch, H.A.W.; Schwarz, H.; Weissenböck, G. Biochemical and immunological characterization of chalcone synthase from rye leaves (1988), J. Plant Physiol., 133, 178-182.
[Beerhues 1988] Beerhues, L.; Wiermann, R. Chalcone synthases from spinach (Spinacia oleracea L.). I. Purification, peptide patterns, and immunological properties of different forms (1988), Planta, 173, 532-543.
[Welle 1987] Welle, R.; Grisebach, H. Purification and properties of chalcone synthase from cell suspension cultures of soybean (1987), Z. Naturforsch. C, 42c, 1200-1206.
[Hrazdina 1986] Hrazdina, G.; Lifson, E.; Weeden, N.F. Isolation and characterization of buckwheat (Fagopyrum esculentum M.) chalcone synthase and its polyclonal antibodies (1986), Arch. Biochem. Biophys., 247, 414-419.
[Knogge 1986] Knogge, W.; Schmelzer, E.; Weissenböck, G. The role of chalcone synthase in the regulation of flavonoid biosynthesis in developing oat primary leaves (1986), Arch. Biochem. Biophys., 250, 364-372.
[Hinderer 1985] Hinderer, W.; Seitz, H.U. Chalcone synthase from cell suspension cultures of Daucus carota L (1985), Arch. Biochem. Biophys., 240, 265-272.
[Ozeki 1985] Ozeki, Y.; Sakano, K.; Komamine, A.; Tanaka, Y.; Noguchi, H.; Sankawa, U.; Suzuki, T. Purification and some properties of chalcone synthase from a carrot suspension culture induced for anthocyanin synthesis and preparation of its specific antiserum (1985), J. Biochem., 98, 9-17.
[Whitehead 1983] Whitehead, I.M.; Dixon, R.A. Chalcone synthase from cell suspension cultures of phaseolus vulgaris L. (1983), Biochim. Biophys. Acta, 747, 298-303.
[Schuz 1983] Schuz, R.; Heller, W.; Hahlbrock, K. Substrate specificity of chalcone synthase from Petroselinum hortense. Formation of phloroglucinol derivatives from aliphatic substrates (1983), J. Biol. Chem., 258, 6730-6734.
[Sutfeld 1980] Sutfeld, R.; Wiermann, R. Chalcone synthesis with enzyme extracts from tulip anther tapetum using a biphasic enzyme assay (1980), Arch. Biochem. Biophys., 201, 64-72.
[Sutfeld 1981] Sutfeld, R.; Wiermann, R. Purification of chalcone synthase from tulip anthers and comparison with the synthase from cosmos petals (1981), Z. Naturforsch. C, 36c, 30-34.
[Saleh 1978] Saleh, N.A.M.; Fritsch, H.; Kreuzaler, F.; Grisebach, H. Flavanone synthase from cell suspension cultures of Haplopappus gracilis and comparison with the synthase from parsely (1978), Phytochemistry, 17, 183-186.
[Sutfeld 1978] Sutfeld, R.; Kehrel, B.; Wiermann, R. Characterization and development and localization of Flavanone synthase in tulip anthers (1978), Z. Naturforsch. C, 33c, 841-846.
[Alokam 2002] Alokam, S.; Li, Y.; Li, W.; Chinnappa, C.C.; Reid, D.M. Photoregulation of phenylalanine ammonia-lyase (PAL) and chalcone synthase (CHS) in the accumulation of anthocyanin in alpine and prairie ecotypes of Stellaria longipes under varied R/FR (2002), Physiol. Plant., 116, 531-538.
[Christensen 1998] Christensen, A.B.; Gregersen, P.L.; Schroder, J.; Collinge, D.B. A chalcone synthase with an unusual substrate preference is expressed in barley leaves in response to UV light and pathogen attack (1998), Plant Mol. Biol., 37, 849-857.
[Helariutta 1996] Helariutta, Y.; Kotilainen, M.; Elomaa, P.; Kalkkinen, N.; Bremer, K.; Teeri, T.H.; Albert, V.A. Duplication and functional divergence in the chalcone synthase gene family of Asteraceae: Evolution with substrate change and catalytic simplification (1996), Proc. Natl. Acad. Sci. USA, 93, 9033-9038.
[Jez 2000] Jez, J.M.; Noel, J.P. Mechanism of chalcone synthase: pKa of the catalytic cysteine and the role of the conserved histidine in a plant polyketide synthase (2000), J. Biol. Chem., 275, 39640-39646.
[Martin 1993] Martin, C.R. Structure, function, and regulation of the chalcone synthase (1993), Int. Rev. Cytol., 147, 233-284.
[Morita 2000] Morita, H.; Takahashi, Y.; Noguchi, H.; Abe, I. Enzymatic Formation of Unnatural Aromatic Polyketides by Chalcone Synthase (2000), Biochem. Biophys. Res. Commun., 279, 190-195.
[Samappito 2002] Samappito, S.; Page, J.; Schmidt, J.; De-Eknamkul, W.; Kutchan, T.M. Molecular characterization of root-specific chalcone synthases from Cassia alata (2002), Planta, 216, 64-71.
[Suh 2000] Suh, D.Y.; Kagami, J.; Fukuma, K.; Sankawa, U. Evidence for catalytic cysteine-histidine dyad in chalcone synthase (2000), Biochem. Biophys. Res. Commun., 275, 725-730.
[Tropf 1995] Tropf, S.; Kaercher, B.; Schroeder, G.; Schroeder, J. Reaction mechanisms of homodimeric plant polyketide synthases (stilbene and chalcone synthase). A single active site for the condensing reaction is sufficient for synthesis of stilbenes, chalcones, and 6'-deoxychalcones (1995), J. Biol. Chem., 270, 7922-7928.
[Yamaguchi 1999] Yamaguchi, T.; Kurosaki, F.; Suh, D.Y.; Sankawa, U.; Nishioka, M.; Akiyama, T.; Shibuya, M.; Ebizuka, Y. Cross-reaction of chalcone synthase and stilbene synthase overexpressed in Escherichia coli (1999), FEBS Lett., 460, 457-461.
[Zheng 2001] Zheng, D.; Schroder, G.; Schroder, J.; Hrazdina, G. Molecular and biochemical characterization of three aromatic polyketide synthase genes from Rubus idaeus (2001), Plant Mol. Biol., 46, 1-15.
[Liu 2003] Liu, B.; Falkenstein-Paul, H.; Schmidt, W.; Beerhues, L. Benzophenone synthase and chalcone synthase from Hypericum androsaemum cell cultures: cDNA cloning, functional expression, and site-directed mutagenesis of two polyketide synthases (2003), Plant J., 34, 847-855.
[Abe 2003] Abe, I.; Takahashi, Y.; Lou, W.; Noguchi, H. Enzymatic formation of unnatural novel polyketides from alternate starter and nonphysiological extension substrate by chalcone synthase (2003), Org. Lett., 5, 1277-1280.
[Abe 2004] Abe, I.; Watanabe, T.; Noguchi, H. Enzymatic formation of long-chain polyketide pyrones by plant type III polyketide synthases (2004), Phytochemistry, 65, 2447-2453.
[Novak 2006] Novak, P.; Krofta, K.; Matousek, J. Chalcone synthase homologues from Humulus lupulus: some enzymatic properties and expression (2006), Biol. Plant., 50, 48-54.
[Abe 2006] Abe, I.; Watanabe, T.; Morita, H.; Kohno, T.; Noguchi, H. Engineered biosynthesis of plant polyketides: manipulation of chalcone synthase (2006), Org. Lett., 8, 499-502.
[Jiang 2006] Jiang, C.; Schommer, C.K.; Kim, S.Y.; Suh, D.Y. Cloning and characterization of chalcone synthase from the moss, Physcomitrella patens (2006), Phytochemistry, 67, 2531-2540.
[Lozovaya 2007] Lozovaya, V.V.; Lygin, A.V.; Zernova, O.V.; Ulanov, A.V.; Li, S.; Hartman, G.L.; Widholm, J.M. Modification of phenolic metabolism in soybean hairy roots through down regulation of chalcone synthase or isoflavone synthase (2007), Planta, 225, 665-679.
[Zheng 2008] Zheng, D.; Hrazdina, G. Molecular and biochemical characterization of benzalacetone synthase and chalcone synthase genes and their proteins from raspberry (Rubus idaeus L.) (2008), Arch. Biochem. Biophys., 470, 139-145.
[MacLean 2007] MacLean, D.D.; Murr, D.P.; DeEll, J.R.; Mackay, A.B.; Kupferman, E.M. Inhibition of PAL, CHS, and ERS1 in red dAnjou pear (Pyrus communis L.) by 1-MCP (2007), Postharvest Biol. Technol., 45, 46-55.
[Wu 2008] Wu, S.; OLeary, S.J.; Gleddie, S.; Eudes, F.; Laroche, A.; Robert, L.S. A chalcone synthase-like gene is highly expressed in the tapetum of both wheat (Triticum aestivum L.) and triticale (x Triticosecale Wittmack) (2008), Plant Cell Rep., 27, 1441-1449.
[Rahman 2012] Rahman, R.N.; Zakaria, I.I.; Salleh, A.B.; Basri, M. Enzymatic properties and mutational studies of chalcone synthase from Physcomitrella patens (2012), Int. J. Mol. Sci., 13, 9673-9691.
[Hatayama 2010] Hatayama, M.; Unno, H.; Kusunoki, M.; Takahashi, S.; Nishino, T.; Nakayama, T. Production of tetraketide lactones by mutated Antirrhinum majus chalcone synthases (AmCHS1) (2010), J. Biosci. Bioeng., 110, 158-164.
[Yu 2015] Yu, H.N.; Wang, L.; Sun, B.; Gao, S.; Cheng, A.X.; Lou, H.X. Functional characterization of a chalcone synthase from the liverwort Plagiochasma appendiculatum (2015), Plant Cell Rep., 34, 233-245.
[Sun 2015] Sun, W.; Meng, X.; Liang, L.; Jiang, W.; Huang, Y.; He, J.; Hu, H.; Almqvist, J.; Gao, X.; Wang, L. Molecular and biochemical analysis of chalcone synthase from Freesia hybrid in flavonoid biosynthetic pathway (2015), PLoS ONE, 10, e0119054.
[Guo 2017] Guo, H.; Yang, Y.; Ma, Y.; Liu, W.; Feng, J.; Luo, Z.; Lu, H.; Liu, C.; Yang, M.; Wang, Y.; Ma, L. A bifunctional type III polyketide synthase from raspberry (Rubus idaeus L.) with both chalcone synthase and benzalacetone synthase activity (2017), J. Plant Biochem. Biotechnol., 26, 80-90 .
[Waki 2020] Waki, T.; Mameda, R.; Nakano, T.; Yamada, S.; Terashita, M.; Ito, K.; Tenma, N.; Li, Y.; Fujino, N.; Uno, K.; Yamashita, S.; Aoki, Y.; Denessiouk, K.; Kawai, Y.; Sugawara, S.; Saito, K.; Yonekura-Sakakibara, K.; Morita, Y.; Hoshino, A.; Takahashi, S.; Nakayama, T. A conserved strategy of chalcone isomerase-like protein to rectify promiscuous chalcone synthase specificity (2020), Nat. Commun., 11, 870 .
[Shinozaki 2016] Shinozaki, J.; Kenmoku, H.; Nihei, K.; Masuda, K.; Noji, M.; Konno, K.; Asakawa, Y.; Kazuma, K. Cloning and functional analysis of three chalcone synthases from the flowers of safflowers Carthamus tinctorius (2016), Nat. Prod. Commun., 11, 787-790 .
[Kontturi 2017] Kontturi, J.; Osama, R.; Deng, X.; Bashandy, H.; Albert, V.A.; Teeri, T.H. Functional characterization and expression of GASCL1 and GASCL2, two anther-specific chalcone synthase like enzymes from Gerbera hybrida (2017), Phytochemistry, 134, 38-45 .
[Pandith 2019] Pandith, S.A.; Ramazan, S.; Khan, M.I.; Reshi, Z.A.; Shah, M.A. Chalcone synthases (CHSs) the symbolic type III polyketide synthases (2019), Planta, 251, 15 .
[Wani 2017] Wani, T.A.; Pandith, S.A.; Gupta, A.P.; Chandra, S.; Sharma, N.; Lattoo, S.K. Molecular and functional characterization of two isoforms of chalcone synthase and their expression analysis in relation to flavonoid constituents in Grewia asiatica L. (2017), PLoS ONE, 12, e0179155 .
[Sanmugavelan 2018] Sanmugavelan, R.; Teoh, T.C.; Roslan, N.; Mohamed, Z. In vitro and in silico studies of chalcone synthase variant 2 in Boesenbergia rotunda and its substrate specificity (2018), Turk. J. Biol., 42, 213-223 .
[Waki 2024] Waki, T.; Imaizumi, R.; Uno, K.; Doi, Y.; Tsunashima, M.; Yamada, S.; Mameda, R.; Nakata, S.; Yanai, T.; Takeshita, K.; Sakai, N.; Kataoka, K.; Yamamoto, M.; Takahashi, S.; Nakayama, T.; Yamashita, S. Structural insights into catalytic promiscuity of chalcone synthase from Glycine max (L.) Merr. Coenzyme A-induced alteration of product specificity (2024), Biochem. Biophys. Res. Commun., 718, 150080.
[Lewis 2024] Lewis, J.A.; Jacobo, E.P.; Palmer, N.; Vermerris, W.; Sattler, S.E.; Brozik, J.A.; Sarath, G.; Kang, C. Structural and interactional analysis of the flavonoid pathway proteins chalcone synthase, chalcone isomerase and chalcone isomerase-like protein (2024), Int. J. Mol. Sci., 25, 5651.